Curated chemical-gene interactions, Comparative Toxicogenomics Database
Organism: Rattus norvegicus

The compound results in increased expression of mRNA:
- Hmox1, Nfe2l2 (PMID 28978146)

The compound results in increased expression of protein:
- Hmox1, Nfe2l2 (PMID 28978146)

Interactions in context:
- the compound inhibits the reaction [Arsenic Trioxide results in decreased activity of CAT protein] (PMID 28978146)
- the compound inhibits the reaction [Arsenic Trioxide results in increased expression of GPT protein] (PMID 28978146)
- the compound promotes the reaction [Arsenic Trioxide results in increased expression of HMOX1 mRNA] (PMID 28978146)
- the compound promotes the reaction [Arsenic Trioxide results in increased expression of HMOX1 protein] (PMID 28978146)
- the compound promotes the reaction [Arsenic Trioxide results in increased expression of NFE2L2 mRNA] (PMID 28978146)
- the compound promotes the reaction [Arsenic Trioxide results in increased expression of NFE2L2 protein] (PMID 28978146)

Effects on cell and tissue processes:
- the compound inhibits the reaction [Arsenic Trioxide results in decreased glutathione peroxidase activity], in Liver (PMID 28978146)
- the compound inhibits the reaction [Arsenic Trioxide results in increased leukocyte migration involved in inflammatory response], in Liver (PMID 28978146)
- the compound inhibits the reaction [Arsenic Trioxide results in increased lipid catabolic process], in Liver (PMID 28978146)
- the compound inhibits the reaction [Arsenic Trioxide results in increased reactive oxygen species biosynthetic process], in Liver (PMID 28978146)
- the compound inhibits the reaction [Arsenic Trioxide results in decreased superoxide dismutase activity], in Liver (PMID 28978146)

Compound: eriodictyol (MeSH C007619)
